# MECOM-CEBPB complex

Organism: Homo sapiens
Source: CORUM
Cell line: HEK293 cells
Purification: coimmunoprecipitation
Reference: PMID 22473998

MECOM (Evi1) expression converts nonadipogenic cells into adipocytes via an increase in the predifferentiation levels of PPARgamma2, the adipose-selective isoform of PPARgamma.

Subunits (2):
- CEBPB (CCAAT enhancer binding protein beta): CCAAT/enhancer-binding protein beta
- MECOM (MDS1 and EVI1 complex locus): Histone-lysine N-methyltransferase MECOM

Synonyms: CEBPB-EVI1 complex
Functions: nucleus; regulation of DNA-templated transcription; fat cell differentiation
